Isochamaejasmin
KEGG compound C09758
Also called: 3,3''-Binaringenin

Properties:
Formula: C30H22O10
Exact mass: 542.1213
Mol weight: 542.49

Classification:
Lipids > PK  Polyketides > PK12 Flavonoids > PK1204 Biflavonoids and polyflavonoids
Phytochemical compounds > Flavonoids > Complex flavonoids > Biflavonoids and polyflavonoids

Cross-references:
CAS: 93859-63-3
PubChem: 11946
ChEBI: 5994
LIPIDMAPS: LMPK12040001
KNApSAcK: C00000972
J-GLOBAL: J623.011C
